Pathway figure: G-749 Promotes Receptor Tyrosine Kinase TYRO3 Degradation and Induces Apoptosis in Both Colon Cancer Cell Lines and Xenograft Mouse Models
Paper: G-749 Promotes Receptor Tyrosine Kinase TYRO3 Degradation and Induces Apoptosis in Both Colon Cancer Cell Lines and Xenograft Mouse Models. Hae Dong Kim, et al. Front Pharmacol. 2021;12:730241. PMC8551583, F6
Candidate Homo sapiens genes, from OCR of the figure and alias matching: TCF23, PSMA1, PSMA2, PSMA3, PSMA4, PSMA5, PSMA6, PSMA7, PSMA8, PSMB1, PSMB10, PSMB2, PSMB3, PSMB4, PSMB5, PSMB6, PSMB7, PSMB8, PSMB9, PSMC1, PSMC2, PSMC3, PSMC4, PSMC5, PSMC6, PSMD1, PSMD10, PSMD11, PSMD12, PSMD13, PSMD14, PSMD2, PSMD3, PSMD4, PSMD5, PSMD6, PSMD7, PSMD8, PSMD9, PSME1, PSME2, PSME3, PSMF1, SEM1, USP5, NFIA, NFIB, NFIC, NFIX, ESCO1, GNPTAB

Caption: Schematization of G-749-induced TYRO3 degradation. G-749 releases the N-terminal domain of TYRO3. The intracellular C-terminal fragment is released into the cytosol by the γ-secretase complex. Compound E which is a γ-secretase inhibitor, inhibits CTF cleavage. The release of the intracellular domain was accelerated by G-749 and was later degraded via the proteasome pathway. As a result, cell growth is arrested and apoptosis is induced.
